The Anion Channel-forming Bestrophin (Bestrophin) Family (TC 1.A.46)

Transporter Classification Database family. Class 1: Channels/Pores; subclass 1.A: α-Type Channels.

The bestrophins comprise a large family of Ca2+-regulated homo-tetrameric anion (chloride and bicarbonate; Qu et al., 2006; Bharill et al., 2014) channels found in animals, plants, fungi and bacteria (Sun et al., 2002; Hagen et al., 2005). Four bestrophins (VMD1-4) are encoded in the human genome; 4 in Drosophila melanogaster and 24 in Caenorhabditis elegans. Bestrophin-1 (VMD2 gene product) is the autosomal dominant vitelliform macular dystrophy protein or the Best disease protein (Burgess et al., 2008; Yu et al., 2008). The genetic defect causes loss of central vision and defects in the retinal pigment epithelium. The 585 aa VMD2 exhibits two strongly hydrophobic peaks in the N-terminal 100 residues, two moderately hydrophobic peaks centered at residues 150 and 200, respectively, and two more strongly hydrophobic peaks between residues 220 and 300. The remainder of the protein is strongly hydrophilic. Analyses suggest that the N- and C-termini are in the cytoplasm with three extracytoplasmic loops, suggesting a 4 TMS topological model with the moderately hydrophobic regions possibly dipping into the membrane (Tsunenari et al., 2003). hBest1 and sphingomyelin are miscible in surface films, and this property is a prerequisite for interaction with membrane domains (Mladenov et al. 2020). The human BEST paralogs (BEST1 - BEST4) are homologous in the N-terminal region, which forms the transmembrane helicases and contains the direct calcium-binding site, Ca2+-clasp. The cytosolic domain regulates the calcium sensitivity and surface expression of BEST1 channels (Kim et al. 2023). Neurotransmitter-bound bestrophin channel structures reveal small molecule drug targeting sites for disease treatment (Owji et al. 2024).

Using single-molecule subunit analysis, Bharill et al. 2014 found that human Best1, 2, 3 and 4 each preferentially self-assembles into a homotetrameric channel. Thus, despite considerable conservation among human Bests, hBest1 has little or no interaction with other hBests or mTMEM16A. The domain responsible for assembly specificity was identified, and it also plays a role in channel function. Several human diseases are due to mutations in the members of this family (Stöhr et al. 2005). In Chlamydomonas, the pyrenoid-localized bestrophin-like protein BST4 is a putative ion channel involved in pH regulation of the thylakoid lumen, possibly by mediating bicarbonate transport (Adler et al. 2023).

Bestrophins can function both as Cl- channels and as regulators of voltage-gated Ca2+ channels. The founding member, human bestrophin-1 (hBest1), is responsible for a dominantly inherited, juvenile-onset form of macular degeneration called Best vitelliform macular dystrophy. Mutations in hBest1 have also been associated with a small fraction of adult-onset macular dystrophies. It is proposed that dysfunction of bestrophin results in abnormal fluid and ion transport by the retinal pigment epithelium, resulting in a weakened interface between the retinal pigment epithelium and photoreceptors (Hartzell et al., 2008). There is compelling evidence that bestrophins are Cl- channels, but bestrophins remain enigmatic because it is not clear that the Cl- channel function can explain Best disease. In addition to functioning as a Cl- channel, hBest1 also regulates voltage-gated Ca2+ channels. Some bestrophins are activated by increases in intracellular Ca2+ concentration, but whether bestrophins are the molecular counterpart of Ca2+-activated Cl- channels remains in doubt. Bestrophins are also regulated by cell volume and may be members of the volume-regulated anion channel family (Hartzell et al., 2008).

The best disease-linked Cl- channel hBest1 regulates Ca V 1 (L-type) Ca2+ channels via src-homology-binding domains (Yu et al., 2008). It probably interacts with the Ca(V)beta subunit, altering channel availability. This novel function provides a possible mechanism for the role of hBest1 in macular degeneration (Yu et al., 2008). Bestrophin is activated by Ca2+ which interacts with a C-terminal domain (EF1) to gate the channel. Ca2+ binding to EF1 activates the channel in a process that requires the acidic domain (293-308) and another regulatory domain (350-390). Many of the approximately 100 disease-causing mutations in hBest1 are located in this region, the Ca2+ sensing domain (Xiao et al., 2008). Human disease-causing mutations in the N- and C-termini of hBest1 disrupt an N-C-terminal interaction and channel function of bestrophin 1 (Qu et al., 2009).

The Best1 channel activity is regulated by ceramide and phosphorylation. Protein kinase C (PKC) phosphorylates (serine 358) in hBest1 for sustained channel function. Channel activity is maintained by PKC activators, protein phosphatase inhibitors, or pseudo-phosphorylation by substitution of glutamic acid for serine 358 ()Xiao et al., 2009. Ceramide accumulation during early stages of retinopathy inhibits hBest1 function, leading to abnormal fluid transport across the retina, and enhanced inflammation.

Multiple members of the Bestrophin family are found in mammals, insects and C. elegans. At least twenty paralogues are encoded in the C. elegans genome. Different functionally characterized bestrophins (2 from humans, one from Drosophila and one from C. elegans) produce chloride conductances with distinctive I-V relationships and ion selectivities (Hagen et al., 2005). The ion selectivity of VMD1 is; SCN-≥I-≥NO3->Br->Cl->HCO3- (Yu et al., 2006).

Some bestrophins are much larger (~900 residues) than VMD2, while some are much smaller (~280 residues). For example, a C. elegans homologue (Q17851) is 884 residues long and exhibits repeated elements as well as at least 8 strongly hydrophobic putative TMSs. Each of the 4 pairs of TMSs are centered at positions 60, 150, 400 and 700 in the protein. Distant homologues in E. coli (YneE; P76146) and Salmonella typhi (Q8Z706) are 315-321 aas long and exhibit a hydropathy plot similar to the first 300 residues of VMD2. Thus, the proteins in the Bestrophin family are not uniform in size or topology (Hagen et al., 2005).

Bestrophin calcium-activated chloride channels (CaCCs) regulate the flow of chloride and other monovalent anions across cellular membranes in response to intracellular calcium (Ca2+) levels. Mutations in bestrophin 1 (BEST1) cause certain eye diseases. Kane Dickson et al. 2014 presented X-ray structures of chicken BEST1-Fab complexes, at 2.85 Å resolution, with permeant anions and Ca2+. The eukaryotic BEST1 channel recapitulates CaCC function in liposomes and is formed from a pentameric assembly of subunits. Ca2+ binds to the channel's large cytosolic region. A single ion pore, approximately 95 Å in length, is located along the central axis and contains at least 15 binding sites for anions. A hydrophobic neck within the pore probably forms the gate. Phenylalanine residues within it may coordinate permeating anions via anion-π interactions. Conformational changes observed near the 'Ca2+ clasp' hint at the mechanism of Ca2+-dependent gating. Disease-causing mutations are prevalent within the gating apparatus (Dickson et al. 2014).

The bestrophin family of calcium (Ca2+)-activated chloride (Cl-) channels, which mediate the influx and efflux of monovalent anions in response to the levels of intracellular Ca2+, comprises four members in mammals (bestrophin 1-4). Owji et al. 2020 reported cryo-EM structures of bovine bestrophin-2 (bBest2) bound and unbound by Ca2+ at 2.4- and 2.2-Å resolution, respectively. The bBest2 structure highlights four previously underappreciated pore-lining residues specifically conserved in Best2 but not in Best1, illustrating the differences between these paralogs. Structure-inspired electrophysiological analysis revealed that, although the channel is sensitive to Ca2+, it has substantial Ca2+-independent activity for Cl-, reflecting the opening at the cytoplasmic restriction of the ion conducting pathway, even when Ca2+ is absent. Moreover, the ion selectivity of bBest2 is controlled by multiple residues, including those involved in gating (Owji et al. 2020).

Many transmembrane proteins are modulated by intracellular or extracellular pH. Investigation of pH dependence generally proceeds by mutagenesis of a wide set of amino acids, guided by properties such as amino-acid conservation and structure. Prediction of pKas can streamline this process, allowing rapid and effective identification of amino acids of interest with respect to pH dependence. Commencing with the calcium-activated chloride channel, bestrophin 1, the carboxylate ligand structure around calcium sites relaxes in the absence of calcium, consistent with a measured lack of pH dependence (Elverson et al. 2023). By contrast, less relaxation in the absence of calcium in TMEM16A, and maintenance of elevated carboxylate sidechain pKas, is suggested to give rise to pH-dependent chloride channel activity. This hypothesis, modulation of calcium/proton coupling and pH-dependent activity through the extent of structural relaxation, applies to the well-characterised cytosolic proteins calmodulin (pH-independent) and calbindin D9k (pH-dependent). Further application of destabilized, ionisable charge sites, or electrostatic frustration, is made to other human chloride channels (that are not calcium-activated), ClC-2, GABA(A), and GlyR. Experimentally determined sites of pH modulation have been identified. Structure-based tools for pKa prediction are available, allowing users to focus on mutagenesis studies, construct hypothetical proton pathways, and derive hypotheses such as the model for control of pH-dependent calcium activation through structural flexibility (Elverson et al. 2023).

The reaction catalyzed by functionally characterized members of the Bestrophin family is:

Anions (out) ⇌ anions (in)